RirA regulon
Mesorhizobium loti MAFF303099, RegPrecise 3

Biological process: Iron homeostasis
Effector: Iron ion, (Fe2+)
Regulator family: Rrf2
Regulator locus tag: mlr1147
Regulog: RirA - Rhizobiales
Regulator type: Transcription factor
Regulation mode: repressor
Size: 16 genes in 6 operons
Method: comparative genomics reconstruction; positions are relative to the first gene's start codon

Regulated operons:
Operon exbB-exbD-tonB
  Sites: GTTGACTGTTGCAGTCATC at -84 (score 5.1); GTTGACTTGTATACTCATG at -59 (score 5)
  exbB (mll4168): Ferric siderophore transport system, proton channel protein ExbB
  exbD (mll4167): Ferric siderophore transport system, proton channel protein ExbD
  tonB (mll4165): Ferric siderophore transport system energy transducer
Operon hmuP-hmuS-hmuT-hmuU-hmuV
  Sites: GTTGACTCGTTTACTCCGG at -121 (score 3.8); CATGATTATTCAAGTCAAG at -83 (score 5.2)
  hmuP (msl1154): Hemin ABC transporter, hemin uptake protein
  hmuS (mll1152): Hemin transport system, degrading protein
  hmuT (mll1151): Hemin ABC transporter, periplasmic protein
  hmuU (mll1150): Hemin ABC transporter, permease protein
  hmuV (mll1149): Hemin ABC transporter, ATPase protein
Operon fbpA-fbpB-fbpC
  Site: GTTGACTATTCGTGTCATG at -67 (score 4.9)
  fbpA (mlr3495): Ferric iron ABC transporter, periplasmic protein
  fbpB (mlr3497): Ferric iron ABC transporter, permease protein
  fbpC (mlr3498): Ferric iron ABC transporter, ATP-binding protein
Operon cycF-cycG
  Site: AATGAGAAAGCTTGTCATC at -28 (score 3.9)
  cycF (mlr7638): Cytochrome c-556
  cycG (mlr7639): diheme cytochrome c-553
Operon rirA
  Site: GTTGACGAGAATATTCATC at -172 (score 4.6)
  rirA (mlr1147): Iron-responsive transcriptional repressor, Rrf2 family
Operon hmuR-mlr1156
  Site: CTTGACTTGAATAATCATG at -83 (score 5.2)
  hmuR (mlr1155): TonB-dependent iron siderophore receptor protein
  mlr1156: hypothetical protein
